Reaction: 1D-myo-inositol 1,4-bisphosphate (MNXM1103941) + Dag hs 18 0 18 1 (MNXM146136) = Pail4p hs 18 0 18 1 (MNXM147571) + H2O (WATER)
Not balanced or not checked.
Compounds:
- 1D-myo-inositol 1,4-bisphosphate (MNXM1103941; chebi:58282), C6H10O12P2, charge -4, SMILES O=P([O-])([O-])O[C@H]1[C@H](O)[C@@H](O)[C@H](OP(=O)([O-])[O-])[C@@H](O)[C@H]1O
- Dag hs 18 0 18 1 (MNXM146136; biggM:dag_hs_18_0_18_1)
- Pail4p hs 18 0 18 1 (MNXM147571; biggM:pail4p_hs_18_0_18_1)
- H2O (WATER; mnx:WATER), H2O, charge 0, SMILES [H]O[H]

The same reaction in each source database:
- BiGG: H+ + 1D-myo-Inositol 1,4-bisphosphate + Dag hs 18 0 18 1[c] = H2O H2O + Pail4p hs 18 0 18 1[c]

Names: PI4PLC 18 0 18 1

Source identifiers: BiGG PI4PLC_18_0_18_1
MetaNetX MNXR102797
